Transcriptional Regulation of Proteasome Subunit Genes
Dynamic Regulation of the 26S Proteasome: From Synthesis to Degradation. Richard S. Marshall, et al. Front Mol Biosci. 2019;6:40. PMC6568242, F2

Transcriptional Regulation of Proteasome Subunit Genes. (A) Regulation of proteasome gene expression in yeast. Expression of the transcription factor Rpn4 is controlled by various cis-regulatory elements bound by transcription factors, such as Hsf1, Pdr1, and Yap1. Rpn4 has an extremely short half-life and is continuously ubiquitylated and degraded by the 26S proteasome under normal growth conditions, a pathway initiated by the E2 Rad6 and the E3 Ubr2. A ubiquitin-independent route for Rpn4 degradation also exists. When proteasome capacity is exceeded or impaired, Rpn4 is stabilized and translocates to the nucleus, where it binds to a hexameric consensus nucleotide sequence [(A/G)GTGGC], known as the proteasome-associated control element (PACE), present in the promoters of most proteasome subunit genes. This binding leads to increased expression of proteasome subunits, along with additional genes involved in protein ubiquitylation, DNA repair, and other stress responses. One of the latter genes encodes Yap1, which can further increase Rpn4 levels via a positive-feedback loop. HSE, heat shock element; YRE, Yap response element; PDRE, pleiotropic drug response element; aa, amino acids. (B) Regulation of proteasome gene expression in mammals and plants. The mammalian transcription factor NRF1 is a type II endoplasmic reticulum (ER) membrane protein that is continuously retro-translocated to the cytosol via the ER-associated protein degradation (ERAD) pathway, a process requiring activity of the E3 ligase HRD1 and the AAA-ATPase CDC48/p97. Retro-translocated NRF1 is rapidly ubiquitylated and degraded by the 26S proteasome. When proteasome capacity is exceeded or impaired, NRF1 is stabilized during retro-translocation, where it is cleaved by the aspartyl protease DDI2. The resulting active form of NRF1 is deglycosylated by PNG1 and then translocates to the nucleus, where it binds antioxidant response elements (AREs) to activate transcription of its target genes, including those encoding proteasome subunits. The Arabidopsis transcription factors NAC53 and NAC78 control proteasome subunit gene expression and are predicted to be ER-localized transmembrane proteins. Given that Arabidopsis DDI1 also contains an aspartyl protease domain, we predict that transcriptional regulation of the proteasome in plants proceeds by a similar mechanism as in mammalian cells, by which the processed NAC53/78 dimer enters the nucleus and binds to proteasome-related cis-elements (PRCEs) to activate transcription.

Candidate Homo sapiens genes, from OCR of the figure and alias matching: YAP1, NRF1, UBR2, DDI1, DDI2
